MNXR204329: reaction in the MetaNetX namespace

Reaction: 5-trans-PGA2 [side 1] = 5-trans-PGA2 [side 2]
Mass and charge balanced. Transport between compartments.

The same reaction in each source database:
- VMH C05953td: prostaglandin-a2 [cytosol] => prostaglandin-a2 [extracellular]
- VMH C05953tm: prostaglandin-a2 [mitochondrion] => prostaglandin-a2 [cytosol]
- VMH C05953tr: prostaglandin-a2 [endoplasmic reticulum] => prostaglandin-a2 [cytosol]
- VMH r2355: prostaglandin-a2 [extracellular] => prostaglandin-a2 [cytosol]
